Glucocorticoids
Rodentia, Comparative Toxicogenomics Database, MeSH D005938

Effects on cell and tissue processes:
- Glucocorticoids results in increased negative regulation of heat generation, in Adipose Tissue, Brown (PMID 30310815)
